Organism: Xanthomonas oryzae pv. oryzae (strain PXO99A)

Member: Acyl carrier protein, gene acpP (PXO_02710), UniProt B2SNN4
  Location: Cytoplasm
  Function: Carrier of the growing fatty acid chain in fatty acid biosynthesis.
  Evidence for the pathway: by sequence model
Member: Enoyl-[acyl-carrier-protein] reductase [NADH], gene fabV (PXO_03458), UniProt B2SUY7, EC 1.3.1.9
  a 2,3-saturated acyl-[ACP] + NAD(+) = a (2E)-enoyl-[ACP] + NADH + H(+) [RHEA:10240]
  Evidence for the pathway: by sequence model

Pathway: fatty acid biosynthesis (lipid metabolism) in Xanthomonas oryzae pv. oryzae (strain PXO99A).
